Text mining of the figure suggests these Homo sapiens genes: MAK, MTOR, MAL

Caption: Pathway relationship network. The nodes represent pathways enriched by special DEGs, and the arrows represent regulatory relationship. The size of nodes was determined by degree. The red nodes represent pathways with upregulated genes, while the yellow nodes represent pathways with both upregulated and downregulated genes.
Paper: Smoking and drinking influence the advancing of ischemic stroke disease by targeting PTGS2 and TNFAIP3. Zhimin Miao, et al. Exp Ther Med. 2018 Jul;16(1):61-66. PMC6030864, F1
Pathway figure: Pathway relationship network
